Text mining of the figure suggests these Homo sapiens genes: KEAP1, NQO1, BAX

Caption: Schematic diagram of the mechanism of forsythin protecting RPE cells from apoptosis induced by hydrogen peroxide through the Nrf2 signaling pathway.
Paper: Phillyrin Mitigates Apoptosis and Oxidative Stress in Hydrogen Peroxide-Treated RPE Cells through Activation of the Nrf2 Signaling Pathway. Yuanyuan Du, et al. Oxid Med Cell Longev. 2020;2020:2684672. PMC7576358, Figure 9
Pathway figure: Mechanism of forsythin protecting RPE cells from apoptosis induced by hydrogen peroxide through the Nrf2 signaling pathway
